PABPC1P10 (Homo sapiens): relations recorded in Comparative Toxicogenomics Database

PABPC1P10 is affected by cadmium dichloride [PMID 26472689].